Protein: RPS6KA1 (ribosomal protein S6 kinase A1)
Species: Homo sapiens
Database: PhosphoSitePlus regulatory sites
Protein type: EC 2.7.11.1; KINASE; Kinase, protein; Protein kinase, AGC; Protein kinase, Ser/Thr (non-receptor); Translation
UniProt: Q15418

Modified sites with a known effect (7):
- K110 sumoylation: VRDRVRTkMERDILA | function: molecular association, regulation; phosphorylation | protein binding: EIF4B (induced) | note: SUMO-SIM interaction contributes to RSK1-eIF4B association;   sites incudinge IF4B (Ser 422 and Ser 425, 29.91 fold), SETD1A (Ser 915 and Ser 916, 25.76 fold), LMNA (Ser 404 and Ser 406, 16.42 fold), ZNF 217 (Ser 975, 13.27 fold);    SUMOylation is required for is required for replication and virus production of KSHV;  affect eIF4B phosphorylation by RSK1 in vitro;  SUMOylation affects the phosphorylation levels of its substrates | PMID 34871326
- K335 sumoylation: KLYRREIkPPFKPAV | function: molecular association, regulation; phosphorylation | protein binding: EIF4B (induced) | note: SUMO-SIM interaction contributes to RSK1-eIF4B association;   sites incudinge IF4B (Ser 422 and Ser 425, 29.91 fold), SETD1A (Ser 915 and Ser 916, 25.76 fold), LMNA (Ser 404 and Ser 406, 16.42 fold), ZNF 217 (Ser 975, 13.27 fold);    SUMOylation is required for is required for replication and virus production of KSHV;  affect eIF4B phosphorylation by RSK1 in vitro;  SUMOylation affects the phosphorylation levels of its substrates | PMID 34871326
- T359 phosphorylation: DTEFTSRtPKDSPGI | domain Pkinase_C | function: enzymatic activity, induced | PMID 23708659
- S363 phosphorylation: TSRTPKDsPGIPPSA | domain Pkinase_C | function: enzymatic activity, induced | PMID 23708659
- S380 phosphorylation: HQLFRGFsFVATGLM | domain Pkinase_C | function: protein degradation; ubiquitination; enzymatic activity, induced; phosphorylation | process: cell motility, induced; transcription, induced; signaling pathway regulation | note: ERK phosphorylation; induces EphA2 phosphorylation;  PKC-ERK-Runx2-TGF?R1 signaling pathway | PMID 21183680; 30586719; 36791912; 37059179
- K421 sumoylation: FSDGYVVkETIGVGS | function: molecular association, regulation; phosphorylation | protein binding: EIF4B (induced) | note: SUMO-SIM interaction contributes to RSK1-eIF4B association;   sites incudinge IF4B (Ser 422 and Ser 425, 29.91 fold), SETD1A (Ser 915 and Ser 916, 25.76 fold), LMNA (Ser 404 and Ser 406, 16.42 fold), ZNF 217 (Ser 975, 13.27 fold);    SUMOylation is required for is required for replication and virus production of KSHV;  affect eIF4B phosphorylation by RSK1 in vitro;  SUMOylation affects the phosphorylation levels of its substrates | PMID 34871326
- T573 phosphorylation: AENGLLMtPCYTANF | domain Pkinase | function: molecular association, regulation; protein conformation; enzymatic activity, induced | process: signaling pathway regulation | protein binding: GSK3B (induced); p90RSK (induced) | note: morphine-inhibited insulin receptor signaling | PMID 12917346; 25730857; 28574827; 37059179
